Curated chemical-gene interactions, Comparative Toxicogenomics Database
Organism: Mus musculus

The compound affects the activity of protein:
- Cat (PMID 19798453)

Compound: Trazodone (MeSH D014196)
